Pathway figure: Self‐sustaining cancer cells in 3D
Paper: GAS6‐expressing and self‐sustaining cancer cells in 3D spheroids activate the PDK‐RSK‐mTOR pathway for survival and drug resistance. Christine Baumann, et al. Mol Oncol. 2017 Oct;11(10):1430-1447. PMC5623821, F9
Automatic matches of the figure's words to Homo sapiens gene names (unchecked): GAS6, HGF, EGFR, PROS1, AXL, MERTK, TYRO3, SRC, MTOR
Automatic matches of the figure's words to Mus musculus gene names (unchecked): Gas6, Hgf, Egfr, Pros1, Axl, Mertk, Tyro3, Src, Mtor

Caption: Model of self‐sustaining cancer cells in 3D. Self‐sustaining cancer cells depend on autocrine loops of ligands leading to TAM‐dependent RSK activation and SRC‐dependent AKT pathway activation. In the case of a dominantly activated SRC‐AKT pathway, mTOR signaling might be overdriven. This is partially prevented by inactivation of the TAM ligand system. A double role is ascribed to AXL being involved in both pathways. Availability of TAM‐dependent RSK pathway activation is crucial for survival of cancer cells in case of compound treatment or malnutrition.
